Text mining of the figure suggests these Homo sapiens genes: CD38, NAMPT, NAPRT, NRK

Caption: Biosynthetic pathways of NAD+ in mammalian cells includes de novo, Preiss–Handler, and salvage pathways, and the salvage pathway is the main source of NAD+. NAD, nicotinamide adenine dinucleotide; NA, nicotinic acid; NAPRT, nicotinic acid phosphoribosyltransferase; NAMN, nicotinic acid mononucleotide; NAAD, nicotinic acid adenine dinucleotide; NADS, NAD+ synthetase; NMNAT, nicotinamide/nicotinic acid mononucleotide adenylyltransferase; ACMS, 2-amino-3-carboxymuconate semialdehyde; QA, quinolinic acid; QPRT, quinolinate phosphoribosyltransferase; NAM, nicotinamide; NAMPT, nicotinamide phophoribosyltransferase; NMN, nicotinamide mononucleotide; NR, nicotinamide riboside; NRK, nicotinamide riboside kinase.
Paper: Nicotinamide Mononucleotide: A Promising Molecule for Therapy of Diverse Diseases by Targeting NAD+ Metabolism. Weiqi Hong, et al. Front Cell Dev Biol. 2020;8:246. PMC7198709, FIGURE 1
Pathway figure: Biosynthetic pathways of NAD+ in mammalian cells includes de novo, Preiss–Handler, and salvage pathways, and the salvage pathway is the main source of NAD+
